MNXR135513: R06643

Reaction: acetyl-CoA (MNXM1104266) + 9 malonyl-CoA (MNXM1106093) = 9 CO2 (MNXM13) + 3,5,7,9,11,13,15,17,19-Nonaoxo-eicosanoyl-[acp] (MNXM29237) + 9 CoA (MNXM727276)
Not balanced or not checked.
Compounds:
- acetyl-CoA (MNXM1104266; chebi:57288), C23H34N7O17P3S, charge -4, SMILES CC(=O)SCCNC(=O)CCNC(=O)[C@H](O)C(C)(C)COP(=O)([O-])OP(=O)([O-])OC[C@H]1O[C@@H](N2C=NC3=C2N=CN=C3N)[C@H](O)[C@@H]1OP(=O)([O-])[O-]
- malonyl-CoA (MNXM1106093; chebi:57384), C24H33N7O19P3S, charge -5, SMILES CC(C)(COP(=O)([O-])OP(=O)([O-])OC[C@H]1O[C@@H](N2C=NC3=C2N=CN=C3N)[C@H](O)[C@@H]1OP(=O)([O-])[O-])[C@@H](O)C(=O)NCCC(=O)NCCSC(=O)CC(=O)[O-]
- CO2 (MNXM13; chebi:16526), CO2, charge 0, SMILES O=C=O
- 3,5,7,9,11,13,15,17,19-Nonaoxo-eicosanoyl-[acp] (MNXM29237; chebi:31095), C20H21O10S*, charge 0, SMILES [*]SC(=O)CC(=O)CC(=O)CC(=O)CC(=O)CC(=O)CC(=O)CC(=O)CC(=O)CC(C)=O
- CoA (MNXM727276; chebi:57287), C21H32N7O16P3S, charge -4, SMILES CC(C)(COP(=O)([O-])OP(=O)([O-])OC[C@H]1O[C@@H](N2C=NC3=C2N=CN=C3N)[C@H](O)[C@@H]1OP(=O)([O-])[O-])[C@@H](O)C(=O)NCCC(=O)NCCS
EC numbers: 2.3.1.-

The same reaction in each source database:
- ModelSEED rxn07133 (R06643): Acetyl-CoA + 9 Malonyl-CoA = 9 CoA + 9 CO2 + 3,5,7,9,11,13,15,17,19-Nonaoxo-eicosanoyl-[acp]
